Interface between hemostasis and adaptive immunity
Interface between hemostasis and adaptive immunity. Zheng Qu, et al. Curr Opin Immunol. ;22(5):634-642. PMC3428061, F2

Interface between hemostasis and adaptive immunity. Thrombin activation of PARs and pro-osteopontin (proOpn), in concert with platelet-derived CD154, serotonin (5-HT), platelet factor 4 (PF4), and RANTES, have now been discovered to optimize the process of antigen presentation to initiate and steer the phenotype of subsequent adaptive immune responses. Platelets express CD154 which can be secreted by TLR4 induction or remotely delivered by platelet-derived microvesicles (PDMV) to augment both dendritic and B cell activation. In a similar capacity, 5-HT can activate T cells and induce autocrine production of 5-HT to amplify this process. PF4 directly interacts with CXCR3 to increase T cell recruitment, or forms dimers with RANTES that recruits monocytes and T cells. Activation of PAR1 on dendritic cells (DC) enhanced the production of proinflammatory and prothrombotic mediators, a potential feedback system to amplify antigen presentation. A critical signaling pathway downstream of PAR engagement is activation of sphingosine kinase (SphK) to generate sphingosine-1 phosphate (S1P) that act on S1P receptors (S1PR). Extravasation of inflammatory cells through the endothelium is enhanced by thrombin (Th) activation of the S1PR3 pathway, while activated protein C (aPC) maintains the endothelial barrier through S1PR1. Differential engagement of PAR heterodimers by aPC and Th is also responsible for this divergent effect. Engagement of S1PR1 steers T helper cells away from Th1 phenotype towards a Th2-type response. aPC attenuates Th17 responses and downregulate T cell activation. Osteopontin (Opn) has been implicated in prolonging T cell survival and driving a Th17 response. Chemerin depends on precise protease processing to either enhance or attenuate inflammation through the same receptor ChemR23. Activated thrombin-activatable fibrinolysis inhibitor (TAFIa) deactivates Opn and inhibits chemerin cleavage by plasmin that yields a proinflammatory ligand for ChemR23. Substantial crosstalk between the hemostatic and adaptive immune compartments is therefore an indispensible component in the onset of effective host defense as well as immune dysfunction. Abbreviations: MCP-1, monocyte chemotactic protein-1; sCD154, soluble CD154; TF, tissue factor.

Possible Homo sapiens genes, matched automatically to the figure's text: PF4, CXCR3, GC, CD40, SPHK1, TF, TH, PLG, S1PR1
Possible Mus musculus genes, matched automatically to the figure's text: Pf4, Cxcr3, Gc, Cd40, Sphk1, Th, Plg, Par1, Par3, Par2
